Organism: Sinorhizobium medicae (strain WSM419) (Ensifer medicae)

Member: Fructose-bisphosphate aldolase, gene cbbA (Smed_3923), UniProt P56888, EC 4.1.2.13
  beta-D-fructose 1,6-bisphosphate = D-glyceraldehyde 3-phosphate + dihydroxyacetone phosphate [RHEA:14729]
  Cofactors: Zn(2+)
  Function: Catalyzes the aldol condensation of dihydroxyacetone phosphate (DHAP or glycerone-phosphate) with glyceraldehyde 3-phosphate (G3P) to form fructose 1,6-bisphosphate (FBP) in gluconeogenesis and the reverse reaction in glycolysis.
Member: Phosphoribulokinase, gene cbbP (Smed_3921), UniProt P56887, EC 2.7.1.19
  D-ribulose 5-phosphate + ATP = D-ribulose 1,5-bisphosphate + ADP + H(+) [RHEA:19365]
Member: Transketolase, gene cbbT (Smed_3922), UniProt P56900, EC 2.2.1.1
  D-sedoheptulose 7-phosphate + D-glyceraldehyde 3-phosphate = aldehydo-D-ribose 5-phosphate + D-xylulose 5-phosphate [RHEA:10508]
  Cofactors: Mg(2+), Ca(2+), Mn(2+), Co(2+), thiamine diphosphate
  Function: Catalyzes the transfer of a two-carbon ketol group from a ketose donor to an aldose acceptor, via a covalent intermediate with the cofactor thiamine pyrophosphate (By similarity). Thus, catalyzes the reversible transfer of a two-carbon ketol group from sedoheptulose-7-phosphate to glyceraldehyde-3-phosphate, producing xylulose-5-phosphate and ribose-5-phosphate (By similarity).
  Evidence for the pathway: curator inference

Pathway: Calvin cycle (carbohydrate biosynthesis) in Sinorhizobium medicae (strain WSM419) (Ensifer medicae).
